Text mining of the figure suggests these Caenorhabditis elegans genes: lin-4, lin-14, daf-16, daf-2, mir-71, cdc-25.1, chk-1, age-1, pdk-1

Caption: Role of miRNAs in C. elegans aging. (A) lin-4 and lin-14 regulate lifespan in C. elegans. lin-4 loss-of-function mutants display shortened lifespans and various accelerated aging phenotypes, whereas lin-14 loss-of-function mutants exhibit extended longevity [not drawn to scale; see Boehm and Slack for lifespan curves ()]. lin-4 and LIN-14 are thought to function in the same pathway as DAF-2 and DAF-16, as illustrated in the lower part of this panel. Therefore, LIN-14 function during aging might result in direct repression of DAF-16 or indirect repression of DAF-16 through DAF-2 activation, which would in either case prevent DAF-16 from activating longevity genes. (B) miR-71, 238, 239, and 246 regulate lifespan in C. elegans. mir-71 mutants (as well as mir-238 and mir-246 mutants) have a shorter lifespan than wild-type animals, whereas mir-239 mutants have a longer lifespan [not drawn to scale; see de Lencastre et al for lifespan curves ()]. Shorter-lived C. elegans also display hallmarks of accelerated aging, such as increased stress sensitivity; the opposite holds true for longer-lived animals. The targets for some of these miRNAs have been established, as illustrated in the lower part of this panel: miR-71 targets AGE-1 and PDK-1 in the IIS pathway, as well as CDC-25.1 and CDK-1, which are involved in cell cycle checkpoints for DNA damage. Additionally, miR-239 activates AGE-1 and PDK-1 through unknown mechanisms (represented with question marks on the diagram).
Paper: MicroRNAs and their roles in aging. Thalyana Smith-Vikos, et al. J Cell Sci. 2012 Jan 1;125(1):7-17. PMC3269020, F2
Pathway figure: Role of miRNAs in C
